SEED subsystem: Methylglyoxal Metabolism

Functional roles, each with the reactions it catalyses.

Aldehyde dehydrogenase (EC 1.2.1.3)
  rxn00506: H2O + NAD + Acetaldehyde => NADH + Acetate + 2 H+
  rxn00653: H2O + NAD + 3-Aminopropanal => NADH + 2 H+ + beta-Alanine
  rxn01286: H2O + NAD + D-Glyceraldehyde => NADH + 2 H+ + Glycerate
  rxn01459: H2O + NADP + 4-Aminobutanal => NADPH + 2 H+ + GABA
  rxn01851: H2O + NAD + 4-Aminobutanal => NADH + 2 H+ + GABA
  rxn02853: H2O + NAD + Imidazole acetaldehyde => NADH + H+ + 4-Imidazoleacetate
  rxn05734: H2O + NAD + Glyoxalate <=> NADH + 2 H+ + Oxalate
  rxn05735: H2O + NAD + Aminoacetaldehyde => NADH + Glycine + 2 H+
Methylglyoxal synthase (EC 4.2.3.3)
  rxn00748: Glycerone-phosphate => Phosphate + 2-Oxopropanal
NADPH-dependent methylglyoxal reductase (D-lactaldehyde dehydrogenase)
  rxn01618: NADP + L-Lactaldehyde <=> NADPH + H+ + 2-Oxopropanal
Lactoylglutathione lyase (EC 4.4.1.5)
  rxn01834: (R)-S-Lactoylglutathione <=> GSH + 2-Oxopropanal
Aldehyde dehydrogenase A (EC 1.2.1.22)
  rxn01053: H2O + NAD + L-Lactaldehyde => NADH + 2 H+ + L-Lactate
Aldehyde dehydrogenase B (EC 1.2.1.22)
  rxn01053: H2O + NAD + L-Lactaldehyde => NADH + 2 H+ + L-Lactate
Hydroxyacylglutathione hydrolase (EC 3.1.2.6)
  rxn01274: H2O + (R)-S-Lactoylglutathione => GSH + H+ + D-Lactate

Class: Carbohydrates > Central carbohydrate metabolism